EC 4.2.2.3: mannuronate-specific alginate lyase (BRENDA) (part 3 of 9)
Reaction: R2-beta-D-mannuronic acid-R1 = R2-OH + 4-deoxy-alpha-L-erythro-hex-4-enopyranuronosyl-R1

Zhang, Z.; Yu, G.; Guan, H.; Zhao, X.; Du, Y.; Jiang, X. Preparation and structure elucidation of alginate oligosaccharides degraded by alginate lyase from Vibro sp. 510 (2004), Carbohydr. Res., 339, 1475-1481.
Organisms: Vibrio sp., Vibrio sp. 510
Substrates and products: alginate -> unsaturated algino-oligosaccharides (product: di-, tri-, tetra-, and pentasaccharide fragments) [Vibrio sp., Vibrio sp. 510]

Han, F.; Gong, Q.H.; Song, K.; Li, J.B.; Yu, W.G. Cloning, sequence analysis and expression of gene alyVI encoding alginate lyase from marine bacterium Vibrio sp. QY101 (2004), DNA Seq., 15, 344-350.
Organisms: Vibrio sp., Vibrio sp. QY101
Protein: alyVI (Q53EJ1) [Vibrio sp., Vibrio sp. QY101]
Substrates and products: alginate -> algino-monosaccharides + algino-disaccharides [Vibrio sp., Vibrio sp. QY101]
Metals and ions: Zn2+ (1 mM, enhances activity by 66%) [Vibrio sp.]
Inhibitors (-): SDS (1 mM, 94% loss of activity) [Vibrio sp.]
KM: 1.09 mM for alginate [Vibrio sp.]
Source tissue: culture supernatant [Vibrio sp.]
Post-translational modification: proteolytic modification (signal peptide is cleaved off leaving a mature protein of 34000 Da) [Vibrio sp.]
pH optimum: 7.5 [Vibrio sp.]
pH range: 5-8.5 (pH 5.0: about 40% of maximal activity, pH 8.5: about 35% of maximal activity) [Vibrio sp.]
Temperature optimum: 40 °C [Vibrio sp.]
Temperature range: 30-45 °C (30°C: about 60% of maximal activity, 45°C: about 70% of maximal activity) [Vibrio sp.]
pH stability: 5-10.5 (30°C, 30 min) [Vibrio sp.]
Thermal stability: 30-60 °C (1 h, residual activity decreases when temperature goes above 30°C and disappears at 60°C) [Vibrio sp.]
Cloning: expression in Escherichia coli [Vibrio sp.]
Purification: recombinant [Vibrio sp.]
Names used: AlyVI [Vibrio sp.]

Rehm, B.H.A. Alginate lyase from Pseudomonas aeruginosa CF1/M1 prefers the hexameric oligomannuronate as substrate (1998), FEMS Microbiol. Lett., 165, 175-180.
Organisms: Pseudomonas aeruginosa, Pseudomonas aeruginosa CF1/M1
Protein: CF1/M1 [Pseudomonas aeruginosa, Pseudomonas aeruginosa CF1/M1]
Substrates and products: oligomannuronate -> ? (hexameric oligomannuronate is the preferred substrate, pentameric oligomannuronates are still accepted, no activity with oligomers shorter than pentamer) [Pseudomonas aeruginosa, Pseudomonas aeruginosa CF1/M1]
Localisation: periplasmic space [Pseudomonas aeruginosa]

Jain, S.; Ohman, D.E. Role of an alginate lyase for alginate transport in mucoid Pseudomonas aeruginosa (2005), Infect. Immun., 73, 6429-6436.
Organisms: Pseudomonas aeruginosa
Protein: algL (Q06749) (algL (Q06749): precursor)
Natural substrates and products: the alginate-degrading protein AlgL transports the growing alginate polymer chain through the periplasm; AlgL is a vital part of the alginate transport scaffold, as well as having a role in degrading alginate as a lyase
Names used: AlgL

Monday, S.R.; Schiller, N.L. Alginate synthesis in Pseudomonas aeruginosa: the role of AlgL (alginate lyase) and AlgX (1996), J. bacteriol., 178, 625-632.
Organisms: Pseudomonas aeruginosa
Natural substrates and products: alginate -> unsaturated algino-oligosaccharides (the enzyme is involved in alginate production)
Names used: AlgL

Miyake, O.; Ochiai, A.; Hashimoto, W.; Murata, K. Origin and diversity of alginate lyases of families PL-5 and -7 in Sphingomonas sp. strain A1 (2004), J. Bacteriol., 186, 2891-2896.
Organisms: Sphingomonas sp.
Protein: aly (Q75WP3)
Inhibitors (-): Hg2+ (1 mM, 30% inhibition)
Subunits: monomer (1 * 25000, SDS-PAGE)
Molecular weight: 25000 Da (gel filtration)
pH optimum: 7.5
pH range: 6-8.8 (pH 6.0: about 45% of maximal activity, pH 8.8: about 50% of maximal activity)
Temperature optimum: 40 °C
Temperature range: 30-50 °C (30°C: about 55% of maximal activity, 50°C: about 70% of maximal activity)
Thermal stability: 30 °C (pH 7.5, 5 min, stable); 35 °C (pH 7.5, 5 min, about 10% loss of initial activity); 40 °C (pH 7.5, 5 min, about 35% loss of initial activity); 45 °C (pH 7.5, 5 min, about 50% loss of initial activity); 50 °C (pH 7.5, 5 min, about 65% loss of initial activity)
Cloning: expression of native A1-II' and a truncated A1-II' lacking the N-terminal 80 amino acid residues in Escherichia coli
Purification: recombinant
Names used: alginate lyase A1-II'

Albrecht, M.T.; Schiller, N.L. Alginate lyase (AlgL) activity is required for alginate biosynthesis in Pseudomonas aeruginosa (2005), J. Bacteriol., 187, 3869-3872.
Organisms: Pseudomonas aeruginosa
Natural substrates and products: activity of AlgL is required for alginate production
Variants: H202Q (inactive mutant); Y256F (inactive mutant)
Cloning: mutant enzymes H202Q and Y256F
Names used: AlgL

Bakkevig, K.; Sletta, H.; Gimmestad, M.; Aune, R.; Ertesvag, H.; Degnes, K.; Christensen, B.E.; Ellingsen, T.E.; Valla, S. Role of the Pseudomonas fluorescens alginate lyase (AlgL) in clearing the periplasm of alginates not exported to the extracellular environment (2005), J. Bacteriol., 187, 8375-8384.
Organisms: Pseudomonas fluorescens
Natural substrates and products: alginate -> unsaturated algino-oligosaccharides (the biological function of AlgL to degrade alginates that fail to become exported out of the cell and thereby become stranded in the periplasmic space. At high levels of alginate synthesis in the absence of AlgL, such stranded polymers may accumulate in the periplasm to such an extent that the integrity of the cell is lost, leading to toxic effects)
Localisation: periplasm

Yamasaki, M.; Moriwaki, S.; Miyake, O.; Hashimoto, W.; Murata, K.; Mikami, B. Structure and function of a hypothetical Pseudomonas aeruginosa protein PA1167 classified into family PL-7: a novel alginate lyase with a beta-sandwich fold (2004), J. Biol. Chem., 279, 31863-31872.
Organisms: Pseudomonas aeruginosa, Pseudomonas aeruginosa AlgL
Protein: AlgL; protein PA1167 [Pseudomonas aeruginosa]; AlgL [Pseudomonas aeruginosa AlgL]
Natural substrates and products: alginate -> unsaturated algino-oligosaccharides (AlgL plays a main role in alginate depolymerization) [Pseudomonas aeruginosa, Pseudomonas aeruginosa AlgL]
Substrates and products: alginate -> unsaturated algino-oligosaccharides [Pseudomonas aeruginosa, Pseudomonas aeruginosa AlgL]; alginate -> unsaturated algino-oligosaccharides (protein PA1167 acts preferably on heteropolymeric regions endolytically) [Pseudomonas aeruginosa, Pseudomonas aeruginosa AlgL]
kcat: 2.42 s-1 for alginate (protein PA1167, pH 7.5, 37°C) [Pseudomonas aeruginosa]; 748 s-1 for alginate (AlgL) [Pseudomonas aeruginosa]
Specific activity: 0.0274 µmol/min/mg (protein PA1167) [Pseudomonas aeruginosa]; 0.926 µmol/min/mg (AlgL) [Pseudomonas aeruginosa]
Subunits: x * 25000, protein PA1167, SDS-PAGE [Pseudomonas aeruginosa]
Molecular weight: 25000 Da (protein PA1167, gel filtration) [Pseudomonas aeruginosa]
pH optimum: 8.5 (protein PA1167) [Pseudomonas aeruginosa]
Temperature optimum: 40 °C (protein PA1167) [Pseudomonas aeruginosa]
Thermal stability: 45 °C (10 min, 80% loss of activity, protein PA1167) [Pseudomonas aeruginosa]
Crystal structure: hanging-drop vapour diffusion method, crystal structure determined at 2.0 A resolution. PA1167 forms a glove-like beta-sandwich composed of 15 beta-strands and 3 alpha-helices [Pseudomonas aeruginosa]
Cloning: overexpression of AlgL in Escherichia coli [Pseudomonas aeruginosa]; protein PA1167, overexpression in Escherichia coli [Pseudomonas aeruginosa]
Purification: recombinant AlgL [Pseudomonas aeruginosa]; recombinant protein PA1167 [Pseudomonas aeruginosa]
Names used: AlgL [Pseudomonas aeruginosa]; protein PA1167 [Pseudomonas aeruginosa]

Hashimoto, W.; Miyake, O.; Ochiai, A.; Murata, K. Molecular identification of Sphingomonas sp. A1 alginate lyase (A1-IV') as a member of novel polysaccharide lyase family 15 and implications in alginate lyase evolution (2005), J. Biosci. Bioeng., 99, 48-54.
Organisms: Sphingomonas sp.
Protein: a1-IV' (Q5DWP2)
Natural substrates and products: A1-1V' has no significant role in alginate metabolism
Substrates and products: alginate -> unsaturated alginate disaccharides + unsaturated alginate trisaccharides (product: main products); poly-alpha-L-guluronate -> ? (14.9% of the activity with poly-beta-D-mannuronate); poly-beta-D-mannuronate -> ?
Inhibitors (-): Co2+ (1 mM, 50% inhibition); Cu2+ (1 mM, more than 95% inhibition); Hg2+ (1 mM, more than 95% inhibition); Zn2+ (1 mM, more than 95% inhibition)
Specific activity: 16.1 µmol/min/mg
Molecular weight: 85000 Da (gel filtration)
pH optimum: 8-8.5
pH range: 6-10 (pH 6.0: about 55% of maximal activity, pH 10.0: about 60% of maximal activity)
Temperature optimum: 50 °C
Temperature range: 30-65 °C (30°C: about 50% of maximal activity, 65°C: about 55% of maximal activity)
Thermal stability: 50 °C (10 min, 85% loss of activity)
Cloning: overexpression in Escherichia coli
Purification: recombinant
Names used: A1-IV'

Osawa, T.; Matsubara, Y.; Muramatsu, T.; Kimura, M.; Kakuta, Y. Crystal structure of the alginate (poly alpha-l-guluronate) lyase from Corynebacterium sp. at 1.2 A resolution (2005), J. Mol. Biol., 345, 1111-1118.
Organisms: Corynebacterium sp.
Crystal structure: hanging-drop vapour-diffusion method, 1.2 A resolution
Names used: (poly alpha-l-guluronate) lyase; ALY-1

Yamasaki, M.; Ogura, K.; Hashimoto, W.; Mikami, B.; Murata, K. A structural basis for depolymerization of alginate by polysaccharide lyase family-7 (2005), J. Mol. Biol., 352, 11-21.
Organisms: Sphingomonas sp.
Protein: A1
Substrates and products: alginate -> unsaturated algino-oligosaccharides (Arg146, Gln189, His191, and Tyr284 form an active center)
Inhibitors (-): (NH4)2SO4 (competitive)
Ki: 2.5 mM for (NH4)2SO4 (pH 7.5, 30°C)
Variants: E148A (mutant protein is insoluble); H191A (Vmax is 7230fold lower than wild-type value); K280A (Vmax is 243fold lower than wild-type value); Q189A (Vmax is 185080fold lower than wild-type value); R146A (Vmax is 193fold lower than wild-type value); R150A (Vmax is 2103fold lower than wild-type value); Y278F (Vmax is 1.3fold higher than wild-type value); Y284F (Vmax is 308fold lower than wild-type value)
Crystal structure: recombinant
Names used: alginate lyase A1-II'

Wang, Y.H.; Yu, G.L.; Wang, X.M.; Lv, Z.H.; Zhao, X.; Wu, Z.H.; Ji, W.S. Purification and characterization of alginate lyase from marine Vibrio sp. YWA (2006), Acta Biochim. Biophys. Sin., 38, 633-638.
Organisms: Vibrio sp., Vibrio sp. YWA
Substrates and products: alginate -> ? (the enzyme is specific for hydrolyzing poly-beta-D-1,4-mannuronate in alginate) [Vibrio sp., Vibrio sp. YWA]
Metals and ions: Zn2+ (enhances activity) [Vibrio sp.]
Activators (+): EDTA (enhances activity) [Vibrio sp.]
Inhibitors (-): Ba2+ [Vibrio sp.]
Localisation: extracellular [Vibrio sp.]
Molecular weight: 62500 Da (gel filtration) [Vibrio sp.]
pH optimum: 7 [Vibrio sp.]
Temperature optimum: 25 °C [Vibrio sp.]
Temperature range: 15-35 °C (15°C: about 70% of maximal activity, 35°C: about 40% of maximal activity) [Vibrio sp.]
pH stability: 6-7.5 (stable) [Vibrio sp.]
Thermal stability: 35 °C (1 h, about 50% loss of activity) [Vibrio sp.]; 40 °C (1 h, about 70% loss of activity) [Vibrio sp.]; 50 °C (1 h, about 90% loss of activity) [Vibrio sp.]; 130 °C (1 h, stable) [Vibrio sp.]
Purification: combination of ammonium sulfate precipitation and diethylaminoethyl-Sephacel column chromatography [Vibrio sp.]

Ochiai, A.; Yamasaki, M.; Mikami, B.; Hashimoto, W.; Murata, K. Crystallization and preliminary X-ray analysis of an exotype alginate lyase Atu3025 from Agrobacterium tumefaciens strain C58, a member of polysaccharide lyase family 15 (2006), Acta Crystallogr. Sect. F, 62, 486-488.
Organisms: Agrobacterium tumefaciens, Agrobacterium tumefaciens C58 / ATCC 33970
Crystal structure: crystallization at 20°C by sitting-drop vapour diffusion with polyethylene glycol 4000 as a precipitant. X-ray analysis shows that the Atu3025 crystal belong to space group P2(1) and diffracted to 2.8 A resolution, with unit cell parameters a = 107.7, b = 108.3, c = 149.5 A, beta = 91.5° [Agrobacterium tumefaciens]
Names used: alginate lyase Atu3025 [Agrobacterium tumefaciens]; exotype alginate lyase [Agrobacterium tumefaciens]

Doumeche, B.; Picard, J.; Larreta-Garde, V. Enzyme-catalyzed phase transition of alginate gels and gelatin-alginate interpenetrated networks (2007), Biomacromolecules, 8, 3613-3618.
Organisms: Flavobacterium sp.
Application: synthesis (enzyme-catalyzed gel-sol transition of calcium-alginate obtained by internal gelling strategy with the help of an entrapped alginate lyase. Alginate molecules and enzyme-produced oligoalginates shorten the gel time of physical gelatin gels (5% and 1.5%), probably due to local protein concentration increase. Interpenetrated networks composed of calcium-alginate and of gelatin are obtained only if elongation of gelatin helices inside a pre-existing calcium-alginate network could occur and only for low gelatin concentration (1.5%). The physical gelatin network is almost reversible inside the alginate one. Both networks can be obtained in the presence of alginate lyase, but gel-sol transition of calcium-alginate cannot be obtained in the presence of gelatin)

Ashton, R.S.; Banerjee, A.; Punyani, S.; Schaffer, D.V.; Kane, R.S. Scaffolds based on degradable alginate hydrogels and poly(lactide-co-glycolide) microspheres for stem cell culture (2007), Biomaterials, 28, 5518-5525.
Organisms: Homo sapiens
Application: medicine (alginate hydrogels can be enzymatically degraded in a controlled and tunable fashion by incorporating poly(lactide-co-glycolide) microspheres loaded with alginate lyase into alginate hydrogels. Neural progenitor cells can be cultured and expanded in vitro in this degradable alginate hydrogel system. A significant increase in the expansion rate of neural progenitor cells cultured in degrading alginate hydrogels versus neural progenitor cells cultured in standard, i.e. non-degrading, alginate hydrogels. Degradable alginate hydrogels encapsulating stem cells may be widely applied to develop novel therapies for tissue regeneration)

Breguet, V.; von Stockar, U.; Marison, I.W. Characterization of alginate lyase activity on liquid, gelled, and complexed states of alginate (2007), Biotechnol. Prog., 23, 1223-1230.
Organisms: Flavobacterium sp.
Substrates and products: alginate -> ?
Metals and ions: Ca2+ (optimal activity in presence of Ca2+)
pH optimum: 7-8
Temperature optimum: 50 °C
Application: degradation (alginate lyase is probably not suitable for hydrolysis of microcapsules in the presence of cells, in order to achieve high cell density and high productivity. However, the high activity may be useful for releasing cells from alginate beads or AG/PLL microcapsules)

Suzuki, H.; Suzuki, K.; Inoue, A.; Ojima, T. A novel oligoalginate lyase from abalone, Haliotis discus hannai, that releases disaccharide from alginate polymer in an exolytic manner (2006), Carbohydr. Res., 341, 1809-1819.
Organisms: Haliotis discus hannai
Protein: hdalex-1 (Q25C77)
Substrates and products: alginate -> ? (HdAlex can degrade not only unsaturated trisaccharide but also alginate and mannuronate-rich polymers. HdAlex degrades the alginate polymer in an exolytic manner); alginate + H2O -> ?; poly(beta-(1->4)-D-mannuronate) -> an unsaturated mannuronate disaccharide (530% of the activity with alginate; product: enzyme acts as an exolytic lyase, releasing unsaturated disaccharide directly from the poly(M)-rich substrate. It splits the second glycosyl linkage from the reducing terminus of the trisaccharide, the resulting disaccharide is not further degraded); poly(beta-(1->4)-D-mannuronic acid/alpha-(1->4)-L-guluronic acid) -> ? (45% of the activity with alginate)
Specific activity: 1786 µmol/min/mg (pH 7.0, 30°C)
Function: physiological function (the preferable substrate of enzyme Hdalex in the abalone digestive fluid is the unsaturated trisaccharide produced by alginate lyase Hdaly, EC 4.2.2.3)
Source tissue: digestive juice
Subunits: x * 32000, SDS-PAGE
Molecular weight: 32000 Da (x * 32000, SDS-PAGE)
pH optimum: 7.1
pH range: 5.5-8 (pH 5.5: about 30% of maximal activity, pH 8.0: about 60% of maximal activity)
Temperature optimum: 42 °C
Temperature range: 30-50 °C (30°C: about 50% of maximal activity, 50°C: about 10% of maximal activity)
Cloning: expression in Escherichia coli
Names used: HdAlex; hdalex-1

Hu, X.; Jiang, X.; Hwang, H.M. Purification and characterization of an alginate lyase from marine Bacterium vibrio sp. mutant strain 510-64 (2006), Curr. Microbiol., 53, 135-140.
Organisms: Vibrio sp.
Protein: mutant strain 510-64. Alginate lyase activity was increased by 3.87fold over that of the parent strain
Substrates and products: alginate -> ? (the alginate lyase has the specificity for poly G block)
Metals and ions: Ca2+ (50 mM, activates); K+ (50 mM, activates); Li+ (50 mM, activates); Mg2+ (50 mM, activates); Na+ (50 mM, activates)
Localisation: extracellular
Source tissue: culture supernatant
Subunits: x * 34600, SDS-PAGE
Molecular weight: 34600 Da (x * 34600, SDS-PAGE)
pH optimum: 7.5
Temperature optimum: 35 °C
pH stability: 7-9 (stable)
Thermal stability: 35 °C (stable below)

Shen, H.; Han, F.; Lin, Y.; Yu, W. A high efficient electroporation of Pseudomonas sp. QDA pretreated with alginate lyase (2006), Enzyme Microb. Technol., 39, 677-682.
Organisms: Vibrio sp.
Application: biotechnology (most of Pseudomonas strains have copious alginates enclosing the bacteria cells, which makes it difficult to transfer exogenous DNA into the cells during transformation. Pretreatment of Pseudomonas sp. QDA with alginate lyase before electroporation increases transformation efficiency approximately 10000fold than without pretreatment of alginate lyase, and a high transformation efficiency nearly the same as that of alginate production deficient mutant is obtained. Among the alginate lyases tested, AL2 is the most effective enzyme for pretreatment. This electroporation procedure is also efficient for Pseudomonas aeruginosa FRD1 (mucoid) and PAO1 (non-mucoid))
Names used: AL2

Sawabe, T.; Takahasi, H.; Saeki, H.; Niwa, K.; Aono, H. Enhanced expression of active recombinant alginate lyase AlyPEEC cloned from a marine bacterium Pseudoalteromonas elyakovii in Escherichia coli by calcium compounds (2007), Enzyme Microb. Technol., 40, 285-291.
Organisms: Pseudoalteromonas elyakovii
Cloning: expression in Escherichia coli. Various calcium compounds that enhance the expression of the active enzyme. Maximum activity is observed in the clones cultured in broth containing 50-100% artificial seawater, respectively
Names used: alginate lyase AlyPEEC

Cao, L.; Xie, L.; Xue, X.; Tan, H.; Liu, Y.; Zhou, S. Purification and characterization of alginate lyase from Streptomyces species strain A5 isolated from banana rhizosphere (2007), J. Agric. Food Chem., 55, 5113-5117.
Organisms: Streptomyces sp., Streptomyces sp. A5
Protein: isolated from banana rhizosphere [Streptomyces sp., Streptomyces sp. A5]
Natural substrates and products: alginate -> ? (the alginate oligomers prepared by the lyase show growth-promoting activity on the roots of banana plantlets (Streptomyces sp. A5 is isolated from banana rhizosphere)) [Streptomyces sp., Streptomyces sp. A5]
Substrates and products: alginate -> ? (substrate specificity for polyguluronate units in the alginate molecules) [Streptomyces sp., Streptomyces sp. A5]
Activators (+): EDTA (enhances activity) [Streptomyces sp.]
Inhibitors (-): Cu2+ (2 mM) [Streptomyces sp.]; Fe3+ (2 mM) [Streptomyces sp.]; Hg2+ (2 mM) [Streptomyces sp.]; SDS (0.05 M) [Streptomyces sp.]
KM: Km for sodium alginate is 0.13 mg/ml [Streptomyces sp.]
Localisation: extracellular [Streptomyces sp.]
Subunits: x * 32000, SDS-PAGE [Streptomyces sp.]
Molecular weight: 32000 Da (x * 32000, SDS-PAGE) [Streptomyces sp.]
pH optimum: 7.5 [Streptomyces sp.]
Temperature optimum: 37 °C [Streptomyces sp.]
Thermal stability: 70 °C (92% of the activity is lost after incubation at 70°C and pH 7.5 for 20 min) [Streptomyces sp.]
Application: agriculture (the alginate oligomers prepared by the lyase from Streptomyces sp. A5 show growth-promoting activity on the roots of banana plantlets. Encapsulation method using alginate microbeads to inoculate beneficial streptomycete strains might be beneficial to the root growth of banana plantlets) [Streptomyces sp.]

Ochiai, A.; Hashimoto, W.; Murata, K. A biosystem for alginate metabolism in Agrobacterium tumefaciens strain C58: molecular identification of Atu3025 as an exotype family PL-15 alginate lyase (2006), Res. Microbiol., 157, 642-649.
Organisms: Agrobacterium tumefaciens, Agrobacterium tumefaciens C58 / ATCC 33970
Natural substrates and products: alginate -> ? (Atu3025 is an exotype alginate lyase potentially involved in the assimilation of low-molecular-weight alginate in strain C58) [Agrobacterium tumefaciens, Agrobacterium tumefaciens C58 / ATCC 33970]
Substrates and products: alginate -> ? (Atu3025 is an exotype family PL-15 alginate lyase) [Agrobacterium tumefaciens, Agrobacterium tumefaciens C58 / ATCC 33970]
Inhibitors (-): D-galacturonic acid [Agrobacterium tumefaciens]; D-glucuronic acid [Agrobacterium tumefaciens]; Hg2+ (1 mM, 96% inhibition) [Agrobacterium tumefaciens]; Zn2+ (1 mM, complete inhibition) [Agrobacterium tumefaciens]
Subunits: tetramer (4 * 88000, SDS-PAGE) [Agrobacterium tumefaciens]; tetramer (4 * 87871, calculated from sequence) [Agrobacterium tumefaciens]
Molecular weight: 87871 Da (4 * 87871, calculated from sequence) [Agrobacterium tumefaciens]; 88000 Da (4 * 88000, SDS-PAGE) [Agrobacterium tumefaciens]; 350000 Da (gel filtration) [Agrobacterium tumefaciens]
pH optimum: 7.3 [Agrobacterium tumefaciens]
Temperature optimum: 30 °C [Agrobacterium tumefaciens]
Cloning: overexpressed in Escherichia coli [Agrobacterium tumefaciens]
Names used: Atu3025 [Agrobacterium tumefaciens]

Xiao, L.; Han, F.; Yang, Z.; Lu, X.; Yu, W. A novel alginate lyase with high activity on acetylated alginate of Pseudomonas aeruginosa FRD1 from Pseudomonas sp. QD03 (2006), World J. Microbiol. Biotechnol., 22, 81-88.
Organisms: Pseudomonas sp., Pseudomonas sp. QD03
Protein: Q597B8 [Pseudomonas sp., Pseudomonas sp. QD03]
Substrates and products: alginate -> ? (can degrade alginate and mannuronate blocks, but hardly degrades guluronate blocks. In particular, AlgL can degrade acetylated alginate of Pseudomonas aeruginosa FRD1) [Pseudomonas sp., Pseudomonas sp. QD03]
Metals and ions: Ba2+ (1 mM, 4.2fold increase in activity) [Pseudomonas sp.]; Ca2+ (1 mM, 2.5fold increase in activity) [Pseudomonas sp.]; K+ (1 mM, 4.2fold increase in activity) [Pseudomonas sp.]; Mg2+ (1 mM, 3.1fold increase in activity) [Pseudomonas sp.]; Mn2+ (1 mM, 3.2fold increase in activity) [Pseudomonas sp.]
Inhibitors (-): Cu2+ (1 mM, 18% inhibition) [Pseudomonas sp.]; Fe3+ (1 mM, complete inhibition) [Pseudomonas sp.]; Ni2+ (1 mM, 27% inhibition) [Pseudomonas sp.]; SDS (1 mM, complete inhibition) [Pseudomonas sp.]; Zn2+ (1 mM, 21% inhibition) [Pseudomonas sp.]
Localisation: periplasm [Pseudomonas sp.]
Subunits: x * 42800, SDS-PAGE [Pseudomonas sp.]; x * 42200, calculated from sequence [Pseudomonas sp.]
Molecular weight: 42200 Da (x * 42200, calculated from sequence) [Pseudomonas sp.]; 42800 Da (x * 42800, SDS-PAGE) [Pseudomonas sp.]
pH optimum: 7.5 [Pseudomonas sp.]
pH range: 6.5-8 (pH 6.5: about 45% of maximal activity, pH 8.0: about 50% of maximal activity) [Pseudomonas sp.]
Temperature optimum: 37 °C [Pseudomonas sp.]
Temperature range: 25-45 °C (25°C: about 55% of maximal activity, 45°C: about 65% of maximal activity) [Pseudomonas sp.]
Thermal stability: 30 °C (1 h, about 10% loss of activity) [Pseudomonas sp.]; 40 °C (1 h, about 20% loss of activity) [Pseudomonas sp.]; 50 °C (1 h, about 40% loss of activity) [Pseudomonas sp.]; 60 °C (1 h, about 75% loss of activity) [Pseudomonas sp.]; 80 °C (1 h, complete loss of activity) [Pseudomonas sp.]
Cloning: algL is expressed in pET24a (+)/E. coli BL21 (DE3) system [Pseudomonas sp.]
Purification: recombinant [Pseudomonas sp.]
Application: medicine (it might be possible to use alginate lyase AlgL as an adjuvant therapeutic medicine for the treatment of disease associated with Pseudomonas aeruginosa infection) [Pseudomonas sp.]
Names used: AlgL [Pseudomonas sp.]

Volpi, N. Micellar electrokinetic capillary chromatography determination of alginic acid in pharmaceutical formulations after treatment with alginate lyase and UV detection (2008), Electrophoresis, 29, 3504-3510.
Organisms: Flavobacterium sp.
pH optimum: 7.5 (assay at)
Temperature optimum: 37 °C (assay at)
Application: biotechnology (a new highly specific and sensitive capillary electrophoresis method for the determination of the total alginic acid (AA) content in pharmaceutical formulations is described by means of capillary electrophoresis at 230 nm after treatment with alginate lyase and separation of unsaturated products, DELTA-oligomers (DELTA-HexA-[HexA]n), in particular, DP3 (DELTA-HexA-HexA-HexA) and DP4 (DELTAHexA-HexA-HexA-HexA). The capillary electrophoresis method is applied to the determination of AA content of both solid and liquid formulations that also contain antacid ingredients, mainly aluminium, sodium and potassium bicarbonate, and emulsifying and flavouring agents)
Names used: alginate lyase

Yamamoto, S.; Sahara, T.; Sato, D.; Kawasaki, K.; Ohgiya, S.; Inoue, A.; Ojima, T. Catalytically important amino-acid residues of abalone alginate lyase HdAly assessed by site-directed mutagenesis (2008), Enzyme Microb. Technol., 43, 396-402.
Organisms: Haliotis discus hannai
Variants: K162A (mutant shows comparable activity to wild-type enzyme); K196A (mutant shows comparable activity to wild-type enzyme); K95A (mutant is completely inactive); R110A (mutation causes 65% or more inactivation); R119A (mutation causes 65% or more inactivation); R92A (mutation causes 65% or more inactivation)
Molecular weight: 28000 Da (SDS-PAGE)
pH optimum: 7 (assay at); 8
Temperature optimum: 30 °C (assay at); 35 °C
Cloning: expressed in yeast and Escherichia coli as a His-tagged fusion protein
Purification: using Ni-NTA chromatography
Names used: alginate lyase; HdAly

An, Q.D.; Zhang, G.L.; Wu, H.T.; Zhang, Z.C.; Zheng, G.S.; Luan, L.; Murata, Y.; Li, X. Alginate-deriving oligosaccharide production by alginase from newly isolated Flavobacterium sp. LXA and its potential application in protection against pathogens (2009), J. Appl. Microbiol., 106, 161-170.
Organisms: Flavobacterium sp.
Substrates and products: alginate -> unsaturated algino-oligosaccharides (when alginate is added at an initial concentration of more than 0.8%, the maximal degradation rate of alginate is obtained)
pH optimum: 7
Temperature optimum: 40 °C
Temperature range: 40-50 °C (maximal activity, however it is shown that alginase quickly loses its catalytic capability when the temperature is above 45°C)
Purification: purified by dual ammonium sulfate precipitation
Application: biotechnology (the algino-oligosaccharides show an elicitor activity stimulating the accumulation of phytoalexin and inducing phenylalanine ammonia lyase in soybean cotyledon, and antimicrobial activity on Pseudomonas aeruginosa)
Names used: alginate lyase

Ogura, K.; Yamasaki, M.; Mikami, B.; Hashimoto, W.; Murata, K. Substrate recognition by family 7 alginate lyase from Sphingomonas sp. A1 (2008), J. Mol. Biol., 380, 373-385.
Organisms: Sphingomonas sp.
Reaction and mechanism: R2-beta-D-mannuronic acid-R1 = R2-OH + 4-deoxy-alpha-L-erythro-hex-4-enopyranuronosyl-R1 (A1-II with a glove-like beta-sandwich as a basic scaffold forms a cleft covered with two lid loops (L1/L2). Loop flexibility for substrate binding and structural determinants for broad substrate recognition and catalytic reaction is shown. The two loops associate mutually over the cleft through the formation of a hydrogen bond between their edges (Asn141 and Asn199))
Substrates and products: alginate -> unsaturated algino-oligosaccharides
KM: Km (mg/ml) (alginate): 0.018 (wild-type), 0.32 (mutant N141C/N199C + 0.5 mM DTT), 0.14 (mutant N141C/N199C); Vmax (U/mg) (alginate): 42.9 (wild-type), 7.1 (mutant N141C/N199C + 0.5 mM DTT), 0.63 (mutant N141C/N199C)
Variants: H191N/Y284F (crystal structure of mutant H191N/Y284F complexed with a tetrasaccharide bound at subsites -1 to +3 suggests that Gln189 functions as a neutralizer for the substrate carboxyl group, His191 as a general base, and Tyr284 as a general acid); N141C/N199C (almost all molecules of N141C/N199C form a disulfide bond between Cys141 and Cys199. Crystal structure of N141C/N199C is determined at 2.1 A resolution by X-ray crystallography. Mutant has a glove-like beta- sandwich structure composed of four short alpha-helices and two beta-sheets. Two sulfate ions derived from the crystallization solution are accommodated at subsites +1 and +3. The loops of the mutant adopt the closed form. A disulfide bond between Cys141 and Cys199 forms in the absence of reducing agents); N141C/N199C (Km (mg/ml) (alginate): 0.32 (N141C/N199C + 0.5 mM DTT), 0.14 (N141C/N199C), Vmax (U/mg) (alginate): 7.1 (N141C/N199C + 0.5 mM DTT), 0.63 (N141C/N199C)); Y284F (molecular activity is significantly lower than that of wild-type enzyme. GGG- and MMG bound Y284F crystal structure are refined at 1.65 A and 1.55 A resolution. Mutant enzyme interacts appropriately with substrate hydroxyl groups at subsites +1 and +2 and accommodates alpha-L-guluronate or beta-D-mannuronate, while substrate carboxyl groups are strictly recognized by specific residues)
pH optimum: 7.5 (assay at)
Temperature optimum: 37 °C (assay at)
Cloning: expressed as a His-tagged fusion protein
Purification: using Ni-NTA chromatography
Names used: A1 alginate lyase; A1-II

Tang, J.C.; Taniguchi, H.; Chu, H.; Zhou, Q.; Nagata, S. Isolation and characterization of alginate-degrading bacteria for disposal of seaweed wastes (2009), Lett. Appl. Microbiol., 48, 38-43.
Organisms: Gracilibacillus sp. A7
Substrates and products: alginate -> unsaturated algino-oligosaccharides
Application: biotechnology (the bacterium A7 is shown to be alginate lyase-producing in genus Gracilibacillus and effective in degrading alginate to oligosaccharides in wakame during composting process)
Names used: alginate lyase

Kim, D.E.; Lee, E.Y.; Kim, H.S. Cloning and Characterization of Alginate Lyase from a Marine Bacterium Streptomyces sp. ALG-5 (2009), Mar. Biotechnol., 11, 10-16.
Organisms: Streptomyces sp.
Protein: alg (A7LFP7)
Substrates and products: alginate -> unsaturated algino-oligosaccharides (enzyme lyase appears to be poly-guluronate lyase degrading poly-G block preferentially than poly-M block. The degraded products are determined to be di-, tri-, tetra- and pentasaccharides)
Molecular weight: 27500 Da (SDS-PAGE)
pH optimum: 7 (assay at)
Temperature optimum: 30 °C (assay at)
Cloning: expressed as a His-tagged fusion protein in Escherichia coli
Purification: using Ni-Sepharose affinity chromatography
Names used: ALG-5; alginate lyase

Liu, G.; Yue, L.; Chi, Z.; Yu, W.; Chi, Z.; Madzak, C. The Surface Display of the Alginate Lyase on the Cells of Yarrowia lipolytica for Hydrolysis of Alginate (2009), Mar. Biotechnol., 11, 619-626.
Organisms: Vibrio sp.
Substrates and products: alginate -> ?; poly-alpha-L-guluronic acid -> ?; poly-beta-D-mannuronate -> ? (poly-beta-D-mannuronate can be much more easily hydrolyzed by the displayed alginate lyase than poly-alpha-L-guluronic acid and sodium alginate)
pH optimum: 7.2 (assay at); 7.3 (maximal activity)
Temperature optimum: 30 °C (assay at)
Cloning: gene of alginate lyase (AlyVI) from marine bacterium Vibrio is cloned into the multiple cloning site of the surface display vector pINA1317-YlCWP110 and expressed in cells of Yarrowia lipolytica
Application: molecular biology (this is the first report that yeast cells displaying alginate lyase are used to produce different lengths of oligosaccharides from alginate)
Names used: alginate lyase; AlyVI